Reaction: NADH + H+ + O2 + 4-Hydroxybenzoate <-> NAD+ + H2O + 3,4-Dihydroxybenzoate (SABIO-RK)